SASH1: innate immunity interactions
Curated in InnateDB. Organism: Homo sapiens.

- SASH1 physically associates with CHUK (IKKA) (physical association; CHUK DNA). coimmunoprecipitation, epithelial cell, embryonic kidney cell line, PMID 23776175
- SASH1 physically associates with CHUK (IKKα) (physical association; CHUK DNA). coimmunoprecipitation, epithelial cell, embryonic kidney cell line, PMID 23776175
- SASH1 physically associates with IKBKB (IKKB) (physical association). coimmunoprecipitation, epithelial cell, embryonic kidney cell line, PMID 23776175
- SASH1 physically associates with IKBKB (IKKβ) (physical association). coimmunoprecipitation, epithelial cell, embryonic kidney cell line, PMID 23776175
- SASH1 physically associates with MAP3K7 (TAK1) (physical association). coimmunoprecipitation, epithelial cell, embryonic kidney cell line, PMID 23776175
- SASH1 physically associates with MAP3K7 (TAK1) (physical association). coimmunoprecipitation, fibroblast, embryonic fibroblast cell line, PMID 23776175
- SASH1 physically associates with TRAF6 (physical association). coimmunoprecipitation, epithelial cell, embryonic kidney cell line, PMID 23776175
- TRAF6 physically associates with SASH1 (physical association). anti bait coimmunoprecipitation, epithelial cell, embryonic kidney cell line, PMID 23776175